Reaction: H2O + D-Alanyl-D-serine <-> D-Alanine + D-Serine (SABIO-RK)

Enterococcus faecium: Dipeptidases (EC 3.4.13), vanX (Q06241). Source: Overexpression, purification, and characterization of VanX, a D-, D-dipeptidase which is essential for vancomycin resistance in Enterococcus faecium BM4147 (PMID 7873524).
  H2O + D-Alanyl-D-serine => D-Alanine + D-Serine; rate law Michaelis-Menten; recombinant; pH 8, 22 °C; kcat/Km(D-Alanyl-D-serine) 640 ± 200 M^-1 s^-1, concentration(D-Alanyl-D-serine) 0.0001 to 0.05 M, kcat 1.8 ± 0.2 s^-1, Km(D-Alanyl-D-serine) 0.0028 ± 0.0008 M, concentration(unknown compound) 8e-07 M, Vmax 7.833e-05 ± 8.333e-06 mol s^-1 g^-1